MNXR191929: 2,4-dihydroxy-7-methoxy-2H-1,4-benzoxazin-3(4H)-one 2-D-glucosyltransferase

Reaction: UDP (MNXM1102128) + DIBOA beta-D-glucoside (MNXM730511) = DIBOA (MNXM1108041) + UDP-alpha-D-glucose (MNXM1364019)
Mass and charge balanced.
Compounds:
- UDP (MNXM1102128; chebi:58223), C9H11N2O12P2, charge -3, SMILES O=C1C=CN([C@@H]2O[C@H](COP(=O)([O-])OP(=O)([O-])[O-])[C@@H](O)[C@H]2O)C(=O)N1
- DIBOA beta-D-glucoside (MNXM730511; chebi:63670), C14H17NO9, charge 0, SMILES O=C1[C@@H](O[C@@H]2O[C@H](CO)[C@@H](O)[C@H](O)[C@H]2O)OC2=C(C=CC=C2)N1O
- DIBOA (MNXM1108041; metacycM:CPD-6365), C8H6NO4, charge -1, SMILES O=C1C(O)OC2=C(C=CC=C2)N1[O-]
- UDP-alpha-D-glucose (MNXM1364019; chebi:58885), C15H22N2O17P2, charge -2, SMILES O=C1C=CN([C@@H]2O[C@H](COP(=O)([O-])OP(=O)([O-])O[C@H]3O[C@H](CO)[C@@H](O)[C@H](O)[C@H]3O)[C@@H](O)[C@H]2O)C(=O)N1
EC numbers: 2.4.1.202 (2,4-dihydroxy-7-methoxy-2H-1,4-benzoxazin-3(4H)-one 2-D-glucosyltransferase)

The same reaction in each source database:
- MetaCyc RXN-7021: UDP-alpha-D-glucose + DIBOA => DIBOA-beta-D-glucoside + UDP
